Lipopolysaccharide biosynthesis in Brucella abortus (strain 2308)

Class: Bacterial outer membrane biogenesis

Member: 2-dehydro-3-deoxyphosphooctonate aldolase, gene kdsA (BAB1_1156), UniProt Q2YPU9, EC 2.5.1.55
  D-arabinose 5-phosphate + phosphoenolpyruvate + H2O = 3-deoxy-alpha-D-manno-2-octulosonate-8-phosphate + phosphate [RHEA:14053]
  Location: Cytoplasm
  Evidence for the pathway: by sequence model
Member: 3-deoxy-manno-octulosonate cytidylyltransferase, gene kdsB (BAB1_0035), UniProt Q2YPQ5, EC 2.7.7.38
  3-deoxy-alpha-D-manno-oct-2-ulosonate + CTP = CMP-3-deoxy-beta-D-manno-octulosonate + diphosphate [RHEA:23448]
  Location: Cytoplasm
  Function: Activates KDO (a required 8-carbon sugar) for incorporation into bacterial lipopolysaccharide in Gram-negative bacteria.
  Evidence for the pathway: by sequence model
Member: GDP-perosamine N-formyltransferase, gene wbkC (BAB1_0540), UniProt Q2YML4, EC 2.1.2.14
  GDP-alpha-D-perosamine + (6R)-10-formyltetrahydrofolate => GDP-N-formyl-alpha-D-perosamine + (6S)-5,6,7,8-tetrahydrofolate + H(+) [RHEA:68588]
  Function: Involved in the lipopolysaccharide (LPS) O-antigen biosynthesis (PubMed:20580469). Catalyzes the transfer of a formyl group to GDP-perosamine, leading to the formation of GDP-N-formylperosamine (By similarity). Is critical for full bacterial virulence (PubMed:20580469).
  Evidence for the pathway: experimental (PMID:20580469)
